# alpha-N-dichloroacetyl-p-aminophenylserinol N-oxygenase
KEGG ortholog K24704
Symbol: cmlI
EC: 1.14.99.67

Functional classification
KEGG Orthology (KO) > Not Included in Pathway or Brite > Unclassified: metabolism > Enzymes with EC numbers
Enzymes > 1. Oxidoreductases > 1.14  Acting on paired donors, with incorporation or reduction of molecular oxygen > 1.14.99  Miscellaneous > 1.14.99.67  alpha-N-dichloroacetyl-p-aminophenylserinol N-oxygenase

References
Lu H et al. CmlI is an N-oxygenase in the biosynthesis of chloramphenicol. Tetrahedron 68:7651-7654 (2012) PMID:24347692
Komor AJ et al. CmlI N-Oxygenase Catalyzes the Final Three Steps in Chloramphenicol Biosynthesis without Dissociation of Intermediates. Biochemistry 56:4940-4950 (2017) PMID:28823151
